One subsystem of Ecoli-GEM, a genome-scale metabolic model of Escherichia coli str. K-12 substr. MG1655: 366 reactions and 299 genes (part 1 of 3).

reaction | equation | compartment | EC | gene rule | PMID
1,2 diacylglycerol transport via flipping (periplasm to cytoplasm, n-C12:0) | 1,2-Diacyl-sn-glycerol (didodecanoyl, n-C12:0) [periplasm] => 1,2-Diacyl-sn-glycerol (didodecanoyl, n-C12:0) [cytosol] | several | - | - | -
1,2 diacylglycerol transport via flipping (periplasm to cytoplasm, n-C14:0) | 1,2-Diacyl-sn-glycerol (ditetradecanoyl, n-C14:0) [periplasm] => 1,2-Diacyl-sn-glycerol (ditetradecanoyl, n-C14:0) [cytosol] | several | - | - | -
1,2 diacylglycerol transport via flipping (periplasm to cytoplasm, n-C14:1) | 1,2-Diacyl-sn-glycerol (ditetradec-7-enoyl, n-C14:1) [periplasm] => 1,2-Diacyl-sn-glycerol (ditetradec-7-enoyl, n-C14:1) [cytosol] | several | - | - | -
1,2 diacylglycerol transport via flipping (periplasm to cytoplasm, n-C16:0) | 1,2-Diacyl-sn-glycerol (dihexadecanoyl, n-C16:0) [periplasm] => 1,2-Diacyl-sn-glycerol (dihexadecanoyl, n-C16:0) [cytosol] | several | - | - | -
1,2 diacylglycerol transport via flipping (periplasm to cytoplasm, n-C16:1) | 1,2-Diacyl-sn-glycerol (dihexadec-9-enoyl, n-C16:1) [periplasm] => 1,2-Diacyl-sn-glycerol (dihexadec-9-enoyl, n-C16:1) [cytosol] | several | - | - | -
1,2 diacylglycerol transport via flipping (periplasm to cytoplasm, n-C18:0) | 1,2-Diacyl-sn-glycerol (dioctadecanoyl, n-C18:0) [periplasm] => 1,2-Diacyl-sn-glycerol (dioctadecanoyl, n-C18:0) [cytosol] | several | - | - | -
1,2 diacylglycerol transport via flipping (periplasm to cytoplasm, n-C18:1) | 1,2-Diacyl-sn-glycerol (dioctadec-11-enoyl, n-C18:1) [periplasm] => 1,2-Diacyl-sn-glycerol (dioctadec-11-enoyl, n-C18:1) [cytosol] | several | - | - | -
(R)-Propane-1,2-diol facilitated transport (periplasm) | (R)-Propane-1,2-diol [periplasm] <=> (R)-Propane-1,2-diol [cytosol] | several | - | - | -
(S)-Propane-1,2-diol facilitated transport (periplasm) | (S)-Propane-1,2-diol [periplasm] <=> (S)-Propane-1,2-diol [cytosol] | several | - | - | -
1,4-alpha-D-glucan transport via ABC system (periplasm) | 1,4-alpha-D-glucan [periplasm] + ATP [cytosol] + H2O [cytosol] => 1,4-alpha-D-glucan [cytosol] + ADP [cytosol] + H+ [cytosol] + Phosphate [cytosol] | several | - | malG [b4032] and malE [b4034] and malK [b4035] and malF [b4033] | -
2,3-diaminopropionate transport in via proton symport | 2,3-diaminopropionate [periplasm] + H+ [periplasm] => 2,3-diaminopropionate [cytosol] + H+ [cytosol] | several | - | - | -
Na+/ 2,3-Dioxo-L-gulonate symport (periplasm) | 2,3-Dioxo-L-gulonate [periplasm] + Sodium [periplasm] => 2,3-Dioxo-L-gulonate [cytosol] + Sodium [cytosol] | several | - | yiaM [b3577] and yiaO [b3579] and yiaN [b3578] | -
2-Acyl-sn-glycero-3-phosphatidate (n-C12:0) transporter via facilitated diffusion (periplasm) | 2-dodecanoyl-sn-glycerol 3-phosphate [periplasm] => 2-dodecanoyl-sn-glycerol 3-phosphate [cytosol] | several | - | lplT [b2835] | -
2-Acyl-sn-glycero-3-phosphatidate (n-C14:0) transporter via facilitated diffusion (periplasm) | 2-tetradecanoyl-sn-glycerol 3-phosphate [periplasm] => 2-tetradecanoyl-sn-glycerol 3-phosphate [cytosol] | several | - | lplT [b2835] | -
2-Acyl-sn-glycero-3-phosphatidate (n-C14:1) transporter via facilitated diffusion (periplasm) | 2-tetradec-7-enoyl-sn-glycerol 3-phosphate [periplasm] => 2-tetradec-7-enoyl-sn-glycerol 3-phosphate [cytosol] | several | - | lplT [b2835] | -
2-Acyl-sn-glycero-3-phosphatidate (n-C16:0) transporter via facilitated diffusion (periplasm) | 2-hexadecanoyl-sn-glycerol 3-phosphate [periplasm] => 2-hexadecanoyl-sn-glycerol 3-phosphate [cytosol] | several | - | lplT [b2835] | -
2-Acyl-sn-glycero-3-phosphatidate (n-C16:1) transporter via facilitated diffusion (periplasm) | 2-hexadec-9-enoyl-sn-glycerol 3-phosphate [periplasm] => 2-hexadec-9-enoyl-sn-glycerol 3-phosphate [cytosol] | several | - | lplT [b2835] | -
2-Acyl-sn-glycero-3-phosphatidate (n-C18:0) transporter via facilitated diffusion (periplasm) | 2-octadecanoyl-sn-glycerol 3-phosphate [periplasm] => 2-octadecanoyl-sn-glycerol 3-phosphate [cytosol] | several | - | lplT [b2835] | -
2-Acyl-sn-glycero-3-phosphatidate (n-C18:1) transporter via facilitated diffusion (periplasm) | 2-octadec-11-enoyl-sn-glycerol 3-phosphate [periplasm] => 2-octadec-11-enoyl-sn-glycerol 3-phosphate [cytosol] | several | - | lplT [b2835] | -
2-Acyl-sn-glycero-3-phosphoethanolamine (n-C12:0) transporter via facilitated diffusion (periplasm) | 2-Acyl-sn-glycero-3-phosphoethanolamine (n-C12:0) [periplasm] => 2-Acyl-sn-glycero-3-phosphoethanolamine (n-C12:0) [cytosol] | several | - | lplT [b2835] | -
2-Acyl-sn-glycero-3-phosphoethanolamine (n-C14:0) transporter via facilitated diffusion (periplasm) | 2-Acyl-sn-glycero-3-phosphoethanolamine (n-C14:0) [periplasm] => 2-Acyl-sn-glycero-3-phosphoethanolamine (n-C14:0) [cytosol] | several | - | lplT [b2835] | -
2-Acyl-sn-glycero-3-phosphoethanolamine (n-C14:1) transporter via facilitated diffusion (periplasm) | 2-Acyl-sn-glycero-3-phosphoethanolamine (n-C14:1) [periplasm] => 2-Acyl-sn-glycero-3-phosphoethanolamine (n-C14:1) [cytosol] | several | - | lplT [b2835] | -
2-Acyl-sn-glycero-3-phosphoethanolamine (n-C16:0) transporter via facilitated diffusion (periplasm) | 2-Acyl-sn-glycero-3-phosphoethanolamine (n-C16:0) [periplasm] => 2-Acyl-sn-glycero-3-phosphoethanolamine (n-C16:0) [cytosol] | several | - | lplT [b2835] | -
2-Acyl-sn-glycero-3-phosphoethanolamine (n-C16:1) transporter via facilitated diffusion (periplasm) | 2-Acyl-sn-glycero-3-phosphoethanolamine (n-C16:1) [periplasm] => 2-Acyl-sn-glycero-3-phosphoethanolamine (n-C16:1) [cytosol] | several | - | lplT [b2835] | -
2-Acyl-sn-glycero-3-phosphoethanolamine (n-C18:0) transporter via facilitated diffusion (periplasm) | 2-Acyl-sn-glycero-3-phosphoethanolamine (n-C18:0) [periplasm] => 2-Acyl-sn-glycero-3-phosphoethanolamine (n-C18:0) [cytosol] | several | - | lplT [b2835] | -
2-Acyl-sn-glycero-3-phosphoethanolamine (n-C18:1) transporter via facilitated diffusion (periplasm) | 2-Acyl-sn-glycero-3-phosphoethanolamine (n-C18:1) [periplasm] => 2-Acyl-sn-glycero-3-phosphoethanolamine (n-C18:1) [cytosol] | several | - | lplT [b2835] | -
2-Acyl-sn-glycero-3-phosphoglycerol (n-C12:0) transporter via facilitated diffusion (periplasm) | 2-Acyl-sn-glycero-3-phosphoglycerol (n-C12:0) [periplasm] => 2-Acyl-sn-glycero-3-phosphoglycerol (n-C12:0) [cytosol] | several | - | lplT [b2835] | -
2-Acyl-sn-glycero-3-phosphoglycerol (n-C14:0) transporter via facilitated diffusion (periplasm) | 2-Acyl-sn-glycero-3-phosphoglycerol (n-C14:0) [periplasm] => 2-Acyl-sn-glycero-3-phosphoglycerol (n-C14:0) [cytosol] | several | - | lplT [b2835] | -
2-Acyl-sn-glycero-3-phosphoglycerol (n-C14:1) transporter via facilitated diffusion (periplasm) | 2-Acyl-sn-glycero-3-phosphoglycerol (n-C14:1) [periplasm] => 2-Acyl-sn-glycero-3-phosphoglycerol (n-C14:1) [cytosol] | several | - | lplT [b2835] | -
2-Acyl-sn-glycero-3-phosphoglycerol (n-C16:0) transporter via facilitated diffusion (periplasm) | 2-Acyl-sn-glycero-3-phosphoglycerol (n-C16:0) [periplasm] => 2-Acyl-sn-glycero-3-phosphoglycerol (n-C16:0) [cytosol] | several | - | lplT [b2835] | -
2-Acyl-sn-glycero-3-phosphoglycerol (n-C16:1) transporter via facilitated diffusion (periplasm) | 2-Acyl-sn-glycero-3-phosphoglycerol (n-C16:1) [periplasm] => 2-Acyl-sn-glycero-3-phosphoglycerol (n-C16:1) [cytosol] | several | - | lplT [b2835] | -
2-Acyl-sn-glycero-3-phosphoglycerol (n-C18:0) transporter via facilitated diffusion (periplasm) | 2-Acyl-sn-glycero-3-phosphoglycerol (n-C18:0) [periplasm] => 2-Acyl-sn-glycero-3-phosphoglycerol (n-C18:0) [cytosol] | several | - | lplT [b2835] | -
2-Acyl-sn-glycero-3-phosphoglycerol (n-C18:1) transporter via facilitated diffusion (periplasm) | 2-Acyl-sn-glycero-3-phosphoglycerol (n-C18:1) [periplasm] => 2-Acyl-sn-glycero-3-phosphoglycerol (n-C18:1) [cytosol] | several | - | lplT [b2835] | -
2-Deoxy-D-glucose transport via PEP:Pyr PTS (periplasm) | 2 Deoxy D glucose [periplasm] + Phosphoenolpyruvate [cytosol] => 2 Deoxy D glucose 6 phosphate [cytosol] + Pyruvate [cytosol] | several | - | ptsH [b2415] and manX [b1817] and manZ [b1819] and ptsI [b2416] and manY [b1818] | -
Pyruvate reversible transport via proton symport (periplasm) | H+ [periplasm] + Pyruvate [periplasm] <=> H+ [cytosol] + Pyruvate [cytosol] | several | - | - | -
3-hydroxypropionate transport via proton symport (periplasm) | 3-Hydroxypropanoate [cytosol] + H+ [cytosol] => 3-Hydroxypropanoate [periplasm] + H+ [periplasm] | several | - | - | -
P-aminobenzoyl glutamate:H+ symporter | 4-aminobenzoyl-glutamate [periplasm] + H+ [periplasm] <=> 4-aminobenzoyl-glutamate [cytosol] + H+ [cytosol] | several | - | abgT [b1336] | -
4-hydroxybenzoate transport out via antiporter | 4-Hydroxybenzoate [cytosol] + H+ [periplasm] => 4-Hydroxybenzoate [periplasm] + H+ [cytosol] | several | - | aaeB [b3240] and aaeA [b3241] | -
5-Dehydro-D-gluconate transport via proton symport, reversible (periplasm) | 5-Dehydro-D-gluconate [periplasm] + H+ [periplasm] <=> 5-Dehydro-D-gluconate [cytosol] + H+ [cytosol] | several | - | idnT [b4265] | -
5-Methylthio-D-ribose transport via proton symport (periplasm) | 5-Methylthio-D-ribose [cytosol] + H+ [cytosol] => 5-Methylthio-D-ribose [periplasm] + H+ [periplasm] | several | - | - | -
Acetoacetate transport via proton symport  (periplasm) | Acetoacetate [periplasm] + H+ [periplasm] <=> Acetoacetate [cytosol] + H+ [cytosol] | several | - | atoE [b2223] | -
Acetaldehyde reversible transport (periplasm) | Acetaldehyde [periplasm] <=> Acetaldehyde [cytosol] | several | - | none (spontaneous) | -
N-Acetyl-D-glucosamine transport via PEP:Pyr PTS  (periplasm) | N-Acetyl-D-glucosamine [periplasm] + Phosphoenolpyruvate [cytosol] => N-Acetyl-D-glucosamine 6-phosphate [cytosol] + Pyruvate [cytosol] | several | - | (ptsI [b2416] and crr [b2417] and ptsH [b2415] and ptsG [b1101]) or (ptsH [b2415] and ptsI [b2416] and nagE [b0679]) | -
N-acetyl-D-mannosamine transport via PTS  (periplasm) | N-Acetyl-D-mannosamine [periplasm] + Phosphoenolpyruvate [cytosol] => N-Acetyl-D-mannosamine 6-phosphate [cytosol] + Pyruvate [cytosol] | several | - | ptsH [b2415] and manY [b1818] and ptsI [b2416] and manX [b1817] and manZ [b1819] | -
N-acetylmuramate transport via PEP:Pyr PTS (periplasm) | N-Acetylmuramate [periplasm] + Phosphoenolpyruvate [cytosol] => N-acetylmuramate 6-phosphate [cytosol] + Pyruvate [cytosol] | several | - | crr [b2417] and ptsI [b2416] and ptsH [b2415] and murP [b2429] | -
N-acetylneuraminate proton symport (periplasm) | N-Acetylneuraminate [periplasm] + H+ [periplasm] => N-Acetylneuraminate [cytosol] + H+ [cytosol] | several | - | nanT [b3224] | -
O-Acetyl-L-serine export via facilitated transport | O-Acetyl-L-serine [cytosol] => O-Acetyl-L-serine [periplasm] | several | - | eamB [b2578] or eamA [b1533] | -
Acetate reversible transport via proton symport (periplasm) | Acetate [periplasm] + H+ [periplasm] <=> Acetate [cytosol] + H+ [cytosol] | several | - | satP [b0010] | -
Na+/Acetate symport (periplasm) | Acetate [periplasm] + Sodium [periplasm] => Acetate [cytosol] + Sodium [cytosol] | several | - | actP [b4067] | -
Adenine transport via proton symport (reversible) (periplasm) | Adenine [periplasm] + H+ [periplasm] <=> Adenine [cytosol] + H+ [cytosol] | several | - | xanP [b3654] or adeP [b3714] or adeQ [b3664] | -
Adenosine transport in via proton symport (periplasm) | Adenosine [periplasm] + H+ [periplasm] => Adenosine [cytosol] + H+ [cytosol] | several | - | nupG [b2964] or nupC [b2393] | -
Adenosine transport in via proton symport (periplasm) | Adenosine [periplasm] + H+ [periplasm] <=> Adenosine [cytosol] + H+ [cytosol] | several | - | xapB [b2406] | -
Adenosylcobalamin transport via ABC system (periplasm) | Adenosylcobalamin [periplasm] + ATP [cytosol] + H2O [cytosol] => Adenosylcobalamin [cytosol] + ADP [cytosol] + H+ [cytosol] + Phosphate [cytosol] | several | - | btuD [b1709] and btuF [b0158] and btuC [b1711] | -
2-oxoglutarate reversible transport via symport (periplasm) | 2-Oxoglutarate [periplasm] + H+ [periplasm] <=> 2-Oxoglutarate [cytosol] + H+ [cytosol] | several | - | kgtP [b2587] | -
D-alanyl-D-alanine (DalaDala) transport via ABC system (periplasm) | D-Alanyl-D-alanine [periplasm] + ATP [cytosol] + H2O [cytosol] => ADP [cytosol] + D-Alanyl-D-alanine [cytosol] + H+ [cytosol] + Phosphate [cytosol] | several | - | (dppA [b3544] and dppC [b3542] and dppB [b3543] and dppF [b3540] and dppD [b3541]) or (ddpA [b1487] and ddpB [b1486] and ddpF [b1483] and ddpC [b1485] and ddpD [b1484]) | -
Allantoin transport in via proton symport (periplasm) | Allantoin [periplasm] + H+ [periplasm] <=> Allantoin [cytosol] + H+ [cytosol] | several | - | allW [b0511] | -
D-allose transport via ABC system (periplasm) | D-Allose [periplasm] + ATP [cytosol] + H2O [cytosol] => ADP [cytosol] + D-Allose [cytosol] + H+ [cytosol] + Phosphate [cytosol] | several | - | alsA [b4087] and alsB [b4088] and alsC [b4086] | -
Aerobactin transport via ABC system (periplasm) | Aerobactin [periplasm] + ATP [cytosol] + H2O [cytosol] => ADP [cytosol] + Aerobactin [cytosol] + H+ [cytosol] + Phosphate [cytosol] | several | - | fhuC [b0151] and fhuB [b0153] and fhuD [b0152] | -
Arbutin transport via PEP:Pyr PTS (periplasm) | Arbutin [periplasm] + Phosphoenolpyruvate [cytosol] => Arbutin 6-phosphate [cytosol] + Pyruvate [cytosol] | several | - | (bglF [b3722] and ptsI [b2416] and ptsH [b2415]) or (ascF [b2715] and ptsI [b2416] and ptsH [b2415]) | -
L-ascorbate transport via PEP:Pyr PTS (periplasm) | L-Ascorbate [periplasm] + Phosphoenolpyruvate [cytosol] => L-ascorbate-6-phosphate [cytosol] + Pyruvate [cytosol] | several | - | ulaC [b4195] and ulaA [b4193] and ptsH [b2415] and ptsI [b2416] and ulaB [b4194] | -
L-asparagine reversible transport via proton symport (periplasm) | L-Asparagine [periplasm] + H+ [periplasm] <=> L-Asparagine [cytosol] + H+ [cytosol] | several | - | ansP [b1453] | -
Arsenite efflux via ATP hydrolysis (periplasm) | Arsenite [cytosol] + ATP [cytosol] + H2O [cytosol] => ADP [cytosol] + Arsenite [periplasm] + H+ [cytosol] + Phosphate [cytosol] | several | 3.6.3.16 | arsB [b3502] | -
L-aspartate transport via ABC system (periplasm) | L-Aspartate [periplasm] + ATP [cytosol] + H2O [cytosol] => ADP [cytosol] + L-Aspartate [cytosol] + H+ [cytosol] + Phosphate [cytosol] | several | 3.6.3.21 | gltJ [b0654] and gltL [b0652] and gltI [b0655] and gltK [b0653] | -
L-aspartate uptake via facillitated diffusion | L-Aspartate [periplasm] <=> L-Aspartate [cytosol] | several | - | dauA [b1206] | -
Succinate:aspartate antiporter (periplasm) | L-Aspartate [periplasm] + Succinate [cytosol] <=> L-Aspartate [cytosol] + Succinate [periplasm] | several | - | dcuA [b4138] or dcuB [b4123] or dcuC [b0621] | -
Succinate transport via diffusion in (periplasm) | Succinate [periplasm] => Succinate [cytosol] | several | - | dauA [b1206] | -
Citrate transport via succinate antiport (periplasm) | Citrate [periplasm] + Succinate [cytosol] => Citrate [cytosol] + Succinate [periplasm] | several | - | citT [b0612] | -
Citrate transport out via proton antiport (periplasm) | Citrate [cytosol] + H+ [periplasm] => Citrate [periplasm] + H+ [cytosol] | several | - | - | -
Succinate transport via proton symport (2 H) (periplasm) | 2 H+ [periplasm] + Succinate [periplasm] => 2 H+ [cytosol] + Succinate [cytosol] | several | - | dctA [b3528] or satP [b0010] | -
Succinate:fumarate antiporter (periplasm) | Fumarate [periplasm] + Succinate [cytosol] <=> Fumarate [cytosol] + Succinate [periplasm] | several | - | dcuB [b4123] or dcuC [b0621] or dcuA [b4138] | -
Fumarate transport via diffusion in (periplasm) | Fumarate [periplasm] <=> Fumarate [cytosol] | several | - | dauA [b1206] | -
Succintate transport via proton symport (3 H) (periplasm) | 3 H+ [periplasm] + Succinate [periplasm] => 3 H+ [cytosol] + Succinate [cytosol] | several | - | dcuB [b4123] or dcuA [b4138] | -
Succinate:malate antiporter (periplasm) | L-Malate [periplasm] + Succinate [cytosol] <=> L-Malate [cytosol] + Succinate [periplasm] | several | - | dcuA [b4138] or dcuB [b4123] or dcuC [b0621] | -
L-malate transport out via proton antiport (periplasm) | H+ [periplasm] + L-Malate [cytosol] => H+ [cytosol] + L-Malate [periplasm] | several | - | - | -
Malate transport via proton symport (2 H) (periplasm) | 2 H+ [periplasm] + L-Malate [periplasm] => 2 H+ [cytosol] + L-Malate [cytosol] | several | - | dctA [b3528] | -
Malate transport via proton symport (3 H) (periplasm) | 3 H+ [periplasm] + L-Malate [periplasm] => 3 H+ [cytosol] + L-Malate [cytosol] | several | - | dcuB [b4123] or dcuA [b4138] | -
Succinate:D-tartrate antiporter (periplasm) | Succinate [cytosol] + D-tartrate [periplasm] <=> Succinate [periplasm] + D-tartrate [cytosol] | several | - | dcuB [b4123] | -
Tartrate/succinate antiporter (periplasm) | Succinate [cytosol] + L-tartrate [periplasm] <=> Succinate [periplasm] + L-tartrate [cytosol] | several | - | ttdT [b3063] | -
Aspartate transport via proton symport (2 H) (periplasm) | L-Aspartate [periplasm] + 2 H+ [periplasm] => L-Aspartate [cytosol] + 2 H+ [cytosol] | several | - | dctA [b3528] | -
L-asparate transport via proton symport (3 H) (periplasm) | L-Aspartate [periplasm] + 3 H+ [periplasm] => L-Aspartate [cytosol] + 3 H+ [cytosol] | several | - | dcuA [b4138] or dcuB [b4123] | -
L-aspartate transport in via proton symport (periplasm) | L-Aspartate [periplasm] + H+ [periplasm] => L-Aspartate [cytosol] + H+ [cytosol] | several | - | gltP [b4077] | -
Beta-alanine transport in via proton symport (periplasm) | Beta-Alanine [periplasm] + H+ [periplasm] => Beta-Alanine [cytosol] + H+ [cytosol] | several | - | cycA [b4208] | -
Biotin transport via proton symport (periplasm) | Biotin [periplasm] + H+ [periplasm] => Biotin [cytosol] + H+ [cytosol] | several | - | - | -
Butanesulfonate transport via ABC system (periplasm) | ATP [cytosol] + Butanesulfonate [periplasm] + H2O [cytosol] => ADP [cytosol] + Butanesulfonate [cytosol] + H+ [cytosol] + Phosphate [cytosol] | several | - | (ssuC [b0934] and ssuB [b0933] and ssuA [b0936]) or (tauB [b0366] and tauA [b0365] and tauC [b0367]) | -
Butyrate transport via proton symport, reversible (periplasm) | Butyrate (n-C4:0) [periplasm] + H+ [periplasm] <=> Butyrate (n-C4:0) [cytosol] + H+ [cytosol] | several | - | atoE [b2223] | -
Cobinamide transport via ABC system (uptake, periplasm) | ATP [cytosol] + Cobinamide [periplasm] + H2O [cytosol] => ADP [cytosol] + Cobinamide [cytosol] + H+ [cytosol] + Phosphate [cytosol] | several | 3.6.3.33 | btuC [b1711] and btuF [b0158] and btuD [b1709] | -
Cob(1)alamin transport via ABC system (periplasm) | ATP [cytosol] + Cob(I)alamin [periplasm] + H2O [cytosol] => ADP [cytosol] + Cob(I)alamin [cytosol] + H+ [cytosol] + Phosphate [cytosol] | several | 3.6.3.33 | btuD [b1709] and btuF [b0158] and btuC [b1711] | -
Cellobiose transport via PEPPyr PTS | Cellobiose [extracellular space] + Phosphoenolpyruvate [cytosol] => 6-Phospho-beta-D-glucosyl-(1,4)-D-glucose [cytosol] + Pyruvate [cytosol] | several | - | (ascF [b2715] and ptsI [b2416] and ptsH [b2415]) or (ptsI [b2416] and chbB [b1738] and chbC [b1737] and chbA [b1736] and ptsH [b2415]) | -
L-Cysteinylglycine (Cys-Gly) transport via ABC system (periplasm) | ATP [cytosol] + Cys Gly [periplasm] + H2O [cytosol] => ADP [cytosol] + Cys Gly [cytosol] + H+ [cytosol] + Phosphate [cytosol] | several | - | dppA [b3544] and dppC [b3542] and dppB [b3543] and dppF [b3540] and dppD [b3541] | -
Methane Transport(periplasm) | Methane [cytosol] => Methane [periplasm] | several | - | - | -
Cholate transport via proton antiport | Cholate c [cytosol] + H+ [periplasm] => Cholate c [periplasm] + H+ [cytosol] | several | - | mdtM [b4337] | -
Chitobiose transport via PEP:Pyr PTS (periplasm) | N,N'-diacetylchitobiose [periplasm] + Phosphoenolpyruvate [cytosol] => Diacetylchitobiose-6-phosphate [cytosol] + Pyruvate [cytosol] | several | - | chbB [b1738] and chbC [b1737] and chbA [b1736] and ptsH [b2415] and ptsI [b2416] | -
CO2 transporter via diffusion (periplasm) | CO2 [periplasm] <=> CO2 [cytosol] | several | - | none (spontaneous) | -
Coprogen transport via ABC system (periplasm) | ATP [cytosol] + Coprogen [periplasm] + H2O [cytosol] => ADP [cytosol] + Coprogen [cytosol] + H+ [cytosol] + Phosphate [cytosol] | several | - | fhuC [b0151] and fhuB [b0153] and fhuD [b0152] | -
L-carnitine transport via ABC system (periplasm) | ATP [cytosol] + L-Carnitine [periplasm] + H2O [cytosol] => ADP [cytosol] + L-Carnitine [cytosol] + H+ [cytosol] + Phosphate [cytosol] | several | - | proX [b2679] and proV [b2677] and proW [b2678] | -
L-carnitine outward transport (H+ antiport) | L-Carnitine [periplasm] + H+ [periplasm] <=> L-Carnitine [cytosol] + H+ [cytosol] | several | - | proP [b4111] | -
Carnitine/butyrobetaine antiporter (periplasm) | L-Carnitine [periplasm] + Gamma-butyrobetaine [cytosol] => L-Carnitine [cytosol] + Gamma-butyrobetaine [periplasm] | several | - | caiT [b0040] | -
Cytosine transport in via proton symport (periplasm) | Cytosine [periplasm] + H+ [periplasm] => Cytosine [cytosol] + H+ [cytosol] | several | - | codB [b0336] | -
Crotonobetaine transport via ABC system (periplasm) | ATP [cytosol] + Crotonobetaine [periplasm] + H2O [cytosol] => ADP [cytosol] + Crotonobetaine [cytosol] + H+ [cytosol] + Phosphate [cytosol] | several | - | proW [b2678] and proV [b2677] and proX [b2679] | -
Cronobetaine outward transport (H+ antiport) | Crotonobetaine [periplasm] + H+ [periplasm] <=> Crotonobetaine [cytosol] + H+ [cytosol] | several | - | proP [b4111] | -
Copper transport out via permease (no H+) | Cu+ [cytosol] => Cu+ [periplasm] | several | - | mscL [b3291] or mscK [b0465] or ynaI [b1330] or ybdG [b0577] or mscM [b4159] or mscS [b2924] or ybiO [b0808] | -
Cyanate transport via proton symport (periplasm) | Cyanate [periplasm] + H+ [periplasm] => Cyanate [cytosol] + H+ [cytosol] | several | - | cynX [b0341] | -
D-cysteine uptake via ABC system (periplasm) | ATP [cytosol] + D-Cysteine [periplasm] + H2O [cytosol] => ADP [cytosol] + D-Cysteine [cytosol] + H+ [cytosol] + Phosphate [cytosol] | several | - | - | -
Cystine efflux transport | L Cystine [cytosol] => L Cystine [periplasm] | several | - | yijE [b3943] | -
Cytidine transport in via proton symport (periplasm) | Cytidine [periplasm] + H+ [periplasm] => Cytidine [cytosol] + H+ [cytosol] | several | - | nupC [b2393] or nupG [b2964] | -
Cytidine transport in via proton symport (periplasm) | Cytidine [periplasm] + H+ [periplasm] <=> Cytidine [cytosol] + H+ [cytosol] | several | - | xapB [b2406] | -
Deoxyadenosine transport in via proton symport (periplasm) | Deoxyadenosine [periplasm] + H+ [periplasm] => Deoxyadenosine [cytosol] + H+ [cytosol] | several | - | nupC [b2393] or nupG [b2964] | -
D-alanine transport in via proton symport (periplasm) | D-Alanine [periplasm] + H+ [periplasm] => D-Alanine [cytosol] + H+ [cytosol] | several | - | cycA [b4208] | -
M-diaminopimelic acid ABC transport (periplasm) | Meso-2,6-Diaminoheptanedioate [periplasm] + ATP [cytosol] + H2O [cytosol] => Meso-2,6-Diaminoheptanedioate [cytosol] + ADP [cytosol] + H+ [cytosol] + Phosphate [cytosol] | several | - | - | -
Deoxycytidine transport in via proton symport (periplasm) | Deoxycytidine [periplasm] + H+ [periplasm] => Deoxycytidine [cytosol] + H+ [cytosol] | several | - | nupC [b2393] or nupG [b2964] | -
2-dehydro-3-deoxy-D-gluconate transport via proton symport, reversible (periplasm) | 2-Dehydro-3-deoxy-D-gluconate [periplasm] + H+ [periplasm] <=> 2-Dehydro-3-deoxy-D-gluconate [cytosol] + H+ [cytosol] | several | - | kdgT [b3909] | -
Deoxyguanosine transport in via proton symport (periplasm) | Deoxyguanosine [periplasm] + H+ [periplasm] => Deoxyguanosine [cytosol] + H+ [cytosol] | several | - | nupG [b2964] | -
Dihydroxyacetone transport via facilitated diffusion (periplasm) | Dihydroxyacetone [periplasm] <=> Dihydroxyacetone [cytosol] | several | - | - | -
2,3-dihydroxypropane 1-sulfonate transporter | 2,3-Dihydroxypropane-1-sulfonate [cytosol] => 2,3-Dihydroxypropane-1-sulfonate [periplasm] | several | - | yihP [b3877] | -
Deoxyinosine transport in via proton symport (periplasm) | Deoxyinosine [periplasm] + H+ [periplasm] => Deoxyinosine [cytosol] + H+ [cytosol] | several | - | nupG [b2964] | -
Dimethyl sulfoxide transport via diffusion (periplasm) | Dimethyl sulfoxide [periplasm] <=> Dimethyl sulfoxide [cytosol] | several | - | none (spontaneous) | -
D-serine transport in via proton symport (periplasm) | H+ [periplasm] + D-Serine [periplasm] => H+ [cytosol] + D-Serine [cytosol] | several | - | cycA [b4208] | -
Deoxyuridine transport in via proton symport (periplasm) | Deoxyuridine [periplasm] + H+ [periplasm] => Deoxyuridine [cytosol] + H+ [cytosol] | several | - | nupC [b2393] or nupG [b2964] | -
D-xylonate reversible tranposrt (periplasm) | D-Xylonate [periplasm] <=> D-Xylonate [cytosol] | several | - | - | -
D-lactate transport via proton symport (periplasm) | H+ [periplasm] + D-Lactate [periplasm] <=> H+ [cytosol] + D-Lactate [cytosol] | several | - | lldP [b3603] or glcA [b2975] | -
Ethanolamine transport in via proton symport | Ethanolamine [periplasm] + H+ [periplasm] => Ethanolamine [cytosol] + H+ [cytosol] | several | - | - | -
Ethanesulfonate transport via ABC system (periplasm) | ATP [cytosol] + Ethanesulfonate [periplasm] + H2O [cytosol] => ADP [cytosol] + Ethanesulfonate [cytosol] + H+ [cytosol] + Phosphate [cytosol] | several | - | ssuC [b0934] and ssuB [b0933] and ssuA [b0936] | -
Ethanol reversible transport via diffusion (periplasm) | Ethanol [periplasm] <=> Ethanol [cytosol] | several | - | none (spontaneous) | -
Fructose-6-phosphate transport via phosphate antiport (periplasm) | D-Fructose 6-phosphate [periplasm] + 2 Phosphate [cytosol] => D-Fructose 6-phosphate [cytosol] + 2 Phosphate [periplasm] | several | - | uhpT [b3666] | -
FAD transporter, periplasm | Flavin adenine dinucleotide oxidized [cytosol] => Flavin adenine dinucleotide oxidized [periplasm] | several | - | yeeO [b1985] | -
Formaldehyde transport via diffusion (periplasm) | Formaldehyde [periplasm] <=> Formaldehyde [cytosol] | several | - | none (spontaneous) | -
Enterochelin transport (secretion) | Enterochelin [cytosol] + H+ [periplasm] => Enterochelin [periplasm] + H+ [cytosol] | several | - | entS [b0591] | -

Subsystem: Transport, Inner Membrane